# C1y-C2b:O2x-*:C1y+R-C2b+R; C1y-C2b:O2x-*:C1y+R-C2b+R
KEGG reaction class RC00789 (atom-type changes at the reaction centre, the different atoms and the matched atoms)

## Substrate-product pairs
  Epoxide / Alkene

## Reactions
  Alkene + Oxygen + NADH + H+ <=> Epoxide + NAD+ + H2O (R02823)
